Organism: Nicotiana attenuata
Source: GreenCells
Tissue: corolla

Markers from single-cell data (mRNA) (677):
- LOC109230233
- LOC109244041
- LOC109206348
- LOC109205498
- LOC109243761
- LOC109205450
- LOC109210943
- LOC109241728
- LOC109241739
- LOC109235253 (protein NRT1/ PTR FAMILY 3.1)
- LOC109243460
- A4A49_01244
- LOC109232324
- LOC109232326
- LOC109243913
- LOC109217011
- LOC109237058
- LOC109210456
- LOC109206201
- LOC109237451 (uncharacterized LOC109237451)
- LOC109212154 (protein NRT1/ PTR FAMILY 4.5-like)
- LOC109216704
- LOC109207477
- LOC109242470
- LOC109213916
- LOC109238970
- LOC109218160
- LOC109227153
- LOC109211720
- LOC109224855 (protein WALLS ARE THIN 1-like)
- LOC109224902
- LOC109244969
- LOC109239044
- LOC109242058 (protein RADIALIS-like 3)
- LOC109223661
- LOC109241807
- LOC109238705
- LOC109205126
- LOC109206290 (uncharacterized LOC109206290)
- LOC109216020
- LOC109243148
- A4A49_16130
- LOC109232969
- LOC109227333
- LOC109244412 (WAT1-related protein At4g08300-like)
- LOC109207317
- LOC109227546
- LOC109224861
- LOC109218873
- LOC109211203
- LOC109238746
- LOC109244322
- A4A49_21805
- LOC109232136
- RALFL32_1
- LOC109240691
- LOC109237954
- LOC109229011
- LOC109242298
- LOC109210963
- LOC109214253
- LOC109242360
- LOC109223604
- LOC109241037
- LOC109232439
- LOC109218631
- LOC109232308
- LOC109208300
- LOC109209235
- LOC109210982
- LOC109232988
- LOC109243125
- LOC109240441
- LOC109206082
- LOC109227401
- LOC109234151
- LOC109229538
- A4A49_38645
- LOC109208147
- LOC109240002
- LOC109207557
- LOC109241227
- LOC109214392
- LOC109211786
- LOC109226907
- LOC109212844
- LOC109228785
- LOC109239193
- LOC109211526
- LOC109231213
- LOC109206692
- LOC109208982
- LOC109227434
- LOC109213504
- A4A49_04657
- LOC109239636
- LOC109206637
- LOC109237974
- LOC109230941
- LOC109209259
- LOC109235142
- LOC109238864
- LOC109219800
- LOC109228881
- LOC109225641
- LOC109227446
- LOC109243139
- LOC109244936
- LOC109220331
- LOC109242388
- LOC109218992
- LOC109227517
- LOC109218761
- LOC109236808 (uncharacterized LOC109236808)
- LOC109225758
- LOC109209208
- LOC109242940
- LOC109210736
- LOC109240502
- LOC109241542
- LOC109214094
- LOC109206185
- LOC109214341
- LOC109224542
- LOC109223565
- LOC109242120
- LOC109212392
- LOC109229614
- LOC109235149
- LOC109219355
- LOC109212171
- LOC109220842
- LOC109228676
- LOC109233099
- LOC109229152
- LOC109208753
- LOC109212163
- LOC109216124
- LOC109208463
- LOC109214317
- LOC109236730
- LOC109239957
- LOC109234068
- LOC109225018
- LOC109213735
- LOC109237303
- LOC109211303
- LOC109235248
- LOC109213580
- LOC109215994
- LOC109206913
- LOC109217176
- LOC109206061
- LOC109244877
- LOC109227176
- LOC109211828
- LOC109209427
- LOC109216155
- LOC109234357
- LOC109241525
- LOC109234038
- LOC109210223
- LOC109239675
- LOC109205864
- LOC109225534
- LOC109232090
- LOC109206980
- LOC109226664
- LOC109205508
- LOC109236558
- LOC109215289
- LOC109215206
- LOC109225439
- LOC109212780 (vesicle-associated membrane protein 721-like)
- A4A49_16855
- LOC109227538
- LOC109236197
- LOC109232224 (shaggy-related protein kinase epsilon-like)
- LOC109244221
- LOC109235640
- LOC109231926
- LOC109220538
- LOC109237208
- LOC109210803
- LOC109206888
- LOC109233216 (T-complex protein 1 subunit epsilon)
- LOC109206023
- LOC109213203
- LOC109215799
- LOC109229849
- LOC109235077 (protein GLUTAMINE DUMPER 2-like)
- LOC109235747
- LOC109212935
- LOC109215888
- LOC109238337
- LOC109233002
- LOC109224877
- LOC109215458
- LOC109234254
- LOC109233117
- LOC109237052
- LOC109242696
- LOC109210892
- LOC109229527
- LOC109212851
- LOC109232407 (zinc finger A20 and AN1 domain-containing stress-associated protein 5-like)
- LOC109213246
- LOC109215448
- A4A49_22363
- LOC109226563
- LOC109244109
- LOC109215849
- LOC109229155
- LOC109231857
- LOC109237123
- LOC109225599 (cysteine proteinase 3)
- LOC109205844
- LOC109236732
- LOC109208015
- LOC109219034
- LOC109212068
- LOC109212746
- LOC109225825
- LOC109235613
- LOC109210726 (peroxiredoxin-2B)
- LOC109219413
- LOC109205651
- LOC109232325
- LOC109235360 (protein DETOXIFICATION 27-like)
- LOC109221149
- LOC109241399
- LOC109233398
- LOC109228723
- LOC109233233 (membrane steroid-binding protein 2-like)
- LOC109218773
- LOC109241243
- LOC109238993
- LOC109239224 (uncharacterized LOC109239224)
- LOC109241714
- LOC109228783
- LOC109210510
- LOC109242724
- LOC109216866
- LOC109240227
- LOC109212119
- LOC109216295
- LOC109238804
- LOC109208439
- LOC109213494
- LOC109234402
- LOC109207491
- A4A49_21823
- A4A49_57847
- LOC109210368
- LOC109215598
- LOC109220581
- LOC109242714
- LOC109233078 (serine--glyoxylate aminotransferase)
- LOC109223286
- LOC109237937
- LOC109226508
- LOC109223220
- LOC109226068
- LOC109235637
- LOC109235524
- LOC109235514
- LOC109232249
- LOC109238531
- LOC109244302
- LOC109210082
- LOC109233418
- LOC109205201
- LOC109239554
- LOC109207148
- LOC109234269
- LOC109233327
- LOC109235257
- LOC109211738
- LOC109211200
- LOC109214255
- LOC109206872
- LOC109238741
- LOC109215982
- LOC109205588
- LOC109243462
- LOC109218476
- LOC109211247
- LOC109238571
- LOC109221112
- LOC109241417
- LOC109217121
- LOC109224993
- LOC109219570
- LOC109226687
- A4A49_37785
- LOC109220193 (putative invertase inhibitor)
- LOC109216395
- LOC109212798 (probable amino acid permease 7)
- LOC109239308
- LOC109224972
- LOC109231963 (HMG1/2-like protein)
- LOC109208775
- LOC109233299
- LOC109214931 (aquaporin PIP2-1-like)
- LOC109234914
- LOC109243503
- LOC109240142
- LOC109217161
- LOC109224858
- LOC109230619
- LOC109207568
- LOC109213139
- LOC109219006
- LOC109226911
- LOC109232026 (BI1-like protein)
- LOC109216683
- LOC109209370
- LOC109218394
- LOC109220781
- LOC109234247
- LOC109239857
- LOC109229242
- LOC109240070 (cytochrome P450 83B1-like)
- LOC109244939 (uncharacterized LOC109244939)
- LOC109214882
- A4A49_22024
- LOC109231027
- LOC109228596
- LOC109205646
- LOC109240515
- LOC109226606
- LOC109212066
- LOC109238121
- LOC109207741
- LOC109232150
- LOC109243196
- LOC109239343
- LOC109216551
- LOC109230974
- LOC109206396
- LOC109237848
- LOC109236206
- LOC109226622
- LOC109209958 (uncharacterized LOC109209958)
- LOC109209139
- LOC109214428
- LOC109210798
- LOC109226550
- LOC109226531
- LOC109209242
- LOC109219142
- LOC109216213 (elongation factor 1-alpha-like)
- LOC109228934
- LOC109220054 (homeobox-leucine zipper protein ATHB-13)
- LOC109242525
- LOC109224394 (probable 6-phosphogluconolactonase 1)
- LOC109227169
- LOC109243868
- LOC109213871
- LOC109239571
- LOC109209169 (5'-methylthioadenosine/S-adenosylhomocysteine nucleosidase-like)
- LOC109214113
- LOC109227127
- LOC109242067
- LOC109243809
- LOC109215599 (aquaporin PIP2-7-like)
- LOC109213745
- LOC109221586
- LOC109213457
- LOC109242323
- LOC109215591
- LOC109227394
- LOC109215847
- LOC109211185
- LOC109215424 (protein NRT1/ PTR FAMILY 6.4-like)
- LOC109225796
- LOC109229306
- LOC109242071
- LOC109206063
- LOC109216744 (probable xyloglucan endotransglucosylase/hydrolase protein 28)
- LOC109221794
- LOC109212929
- LOC109234088
- LOC109215100
- LOC109227375
- LOC109235165
- LOC109233400
- LOC109205805
- LOC109207817
- LOC109219210 (protein SRC2)
- LOC109218535
- LOC109233473
- LOC109238711
- LOC109226813
- LOC109224023
- LOC109225703
- LOC109238135
- LOC109224961
- LOC109236818 (neurofilament heavy polypeptide-like)
- LOC109231310
- LOC109207431
- LOC109224830 (shaggy-related protein kinase NtK-1)
- LOC109237809
- LOC109208250
- LOC109219473
- LOC109207357 (alpha-soluble NSF attachment protein)
- LOC109211766
- LOC109239038
- LOC109216921
- LOC109229413
- LOC109217273
- LOC109244428
- A4A49_57427
- LOC109206719
- LOC109236658
- LOC109230081
- LOC109215038
- LOC109206172
- LOC109205110
- LOC109224011
- LOC109207112
- LOC109235364
- LOC109205252 (putative quinone-oxidoreductase homolog, chloroplastic)
- LOC109217877
- LOC109226868
- LOC109244744
- LOC109206060
- LOC109232239
- LOC109242796
- LOC109207365
- LOC109241658
- LOC109209774
- LOC109208916
- LOC109243779
- LOC109210606
- LOC109243324
- LOC109218688
- LOC109244608
- LOC109210519
- LOC109222947
- LOC109244865 (zinc finger protein MAGPIE-like)
- LOC109231162
- LOC109209793
- LOC109214901
- LOC109228706
- LOC109211149 (uncharacterized LOC109211149)
- LOC109226444
- LOC109235669
- LOC109228143
- LOC109223492 (anti-sigma-I factor RsgI6-like)
- LOC109231035
- LOC109241758
- LOC109207513 (uncharacterized LOC109207513)
- LOC109227639
- A4A49_31267
- LOC109243730
- LOC109235185
- LOC109216883
- LOC109233016
- LOC109238448
- LOC109227604
- LOC109232130
- LOC109231217
- LOC109216882
- HMT3
- LOC109216842
- LOC109206984
- LOC109207492
- LOC109215758
- LOC109229291
- LOC109217855
- LOC109215489
- LOC109221534
- LOC109231517
- LOC109241269
- LOC109217875
- LOC109212853
- LOC109242577
- LOC109211884
- LOC109220111
- LOC109234478
- LOC109239585
- LOC109210693
- LOC109243422
- LOC109228873
- LOC109223817
- LOC109239784
- LOC109217832
- LOC109229288
- LOC109223684
- LOC109205716
- LOC109243693
- LOC109218225
- LOC109218418
- LOC109232204
- LOC109235194
- LOC109244363
- LOC109239582
- LOC109214602
- LOC109218104
- A4A49_40764
- LOC109230908
- LOC109239840
- LOC109241439
- LOC109219431
- LOC109207463
- LOC109214770
- LOC109224647
- LOC109231076
- LOC109213164 (peptidyl-prolyl cis-trans isomerase)
- LOC109227036
- LOC109239811
- LOC109228630
- LOC109243571 (stem-specific protein TSJT1)
- LOC109225700
- LOC109213358
- LOC109208032
- LOC109242380
- LOC109233385
- LOC109237481
- LOC109217739
- LOC109226598
- LOC109212647
- LOC109234947
- LOC109229735
- LOC109223746
- LOC109223743
- LOC109240219
- LOC109219147 (transcription factor HBI1-like)
- LOC109237320
- LOC109243639
- LOC109238985 (amino acid permease 6-like)
- LOC109225594
- LOC109222919
- LOC109208001 (uncharacterized LOC109208001)
- LOC109217645
- LOC109205411
- LOC109208402
- LOC109220722
- LOC109210316
- LOC109227039 (methylsterol monooxygenase 2-2)
- LOC109225816
- LOC109212164 (uncharacterized LOC109212164)
- LOC109207777
- LOC109224893
- LOC109215228
- LOC109214458
- LOC109229295
- LOC109216264
- LOC109209670
- LOC109239647
- LOC109239221
- LOC109220969
- LOC109242795 (uncharacterized LOC109242795)
- LOC109215128
- LOC109242717 (uncharacterized LOC109242717)
- LOC109238544
- LOC109219501
- LOC109216738
- LOC109243710
- LOC109220620
- LOC109242828
- LOC109235210
- LOC109228870
- LOC109217713
- LOC109233091
- LOC109211409
- LOC109209360
- LOC109232888
- LOC109219064
- LOC109218000
- LOC109241396
- LOC109213811
- LOC109218904
- LOC109218769
- LOC109218301 (uncharacterized protein DDB_G0288805-like)
- GPAT6_4
- LOC109212618
- LOC109234211
- LOC109217450 (zinc finger A20 and AN1 domain-containing stress-associated protein 8-like)
- LOC109210573
- LOC109209438
- LOC109216639
- LOC109232425
- LOC109226516
- LOC109206769
- LOC109234107
- LOC109212200
- LOC109229533 (14-3-3 protein 9)
- LOC109233200
- LOC109211836
- LOC109229424
- LOC109242915
- LOC109239758
- LOC109240102
- LOC109230958
- LOC109219445
- LOC109224763
- LOC109216435
- LOC109233369
- LOC109223705
- LOC109205358
- LOC109208839
- LOC109243929
- LOC109231074
- LOC109229129
- LOC109234518
- LOC109205603
- LOC109234326 (conserved oligomeric Golgi complex subunit 4)
- LOC109219506
- LOC109205379
- LOC109215534
- LOC109229716
- LOC109219812
- LOC109216199 (ubiquitin-60S ribosomal protein L40)
- LOC109213463
- LOC109243828
- LOC109239843
- LOC109240242 (mitochondrial import inner membrane translocase subunit TIM8)
- LOC109242136
- LOC109228560
- LOC109207798
- LOC109228620
- LOC109213284
- LOC109217755
- LOC109231250
- A4A49_08130
- LOC109225541
- LOC109217423
- LOC109230719
- LOC109214557
- LOC109245014 (putative lactoylglutathione lyase)
- LOC109236484
- LOC109205952
- LOC109236683
- LOC109215766
- LOC109233003
- LOC109238661
- LOC109220501
- LOC109207429
- LOC109224851
- LOC109243863
- LOC109227075
- LOC109226978
- LOC109226381 (probable serine/threonine-protein kinase At1g01540)
- LOC109214589
- LOC109232923
- LOC109205125
- LOC109220387
- LOC109239305
- LOC109227542
- PGM1_2
- LOC109213259 (ras-related protein RABA2a-like)
- LOC109231195 (putative methylesterase 11, chloroplastic)
- LOC109206501 (uncharacterized LOC109206501)
- LOC109213777
- LOC109219581
- LOC109229196 (NDR1/HIN1-like protein 12)
- LOC109214030
- LOC109207973
- LOC109235765
- LOC109212426
- LOC109241334
- LOC109237959 (uncharacterized LOC109237959)
- LOC109227418
- LOC109208713
- LOC109205711
- LOC109211153
- LOC109213031 (BTB/POZ domain-containing protein At4g08455)
- LOC109218189
- LOC109237852
- LOC109236508
- LOC109212626
- LOC109205326
- LOC109214555
- LOC109205853
- LOC109228450

Cell type: Vasculature, corolla
